# INHA
Organism: Homo sapiens
Identifier: P05111
Protein name: Inhibin alpha chain

Regulation collected from pathway and interaction resources:
1. GATA4 (Transcription factor GATA-4) induces transcription of INHA [ExTRI, NTNU.Curated; PMID 10067876, 12533404, 16720723]
2. CTNNB1 (Catenin beta-1) induces transcription of INHA [TFactS; PMID 12732619, 12861022]
3. CREB1 (Cyclic AMP-responsive element-binding protein 1) induces transcription of INHA [ExTRI, NTNU.Curated; PMID 16269517]
4. GATA1 (Erythroid transcription factor) induces transcription of INHA [HOCOMOCO, ORegAnno, TFactS, DoRothEA confidence C; PMID 22951020]
5. NR4A1 (Nuclear receptor subfamily 4immunitygroup A member 1) induces transcription of INHA [ExTRI, NTNU.Curated; PMID 23836374]
6. NR5A2 (Nuclear receptor subfamily 5 group A member 2) induces transcription of INHA [NTNU.Curated; PMID 10628748]
7. SMAD2 (SMAD family member 2) induces transcription of INHA [ExTRI, NTNU.Curated; PMID 16720723]
8. SMAD3 (SMAD family member 3) induces transcription of INHA [ExTRI, NTNU.Curated; PMID 16720723]
9. Binding partners, no direction known: FST [HPRD, Wang; PMID 2036994]; INHBA [HPRD, SPIKE; PMID 11134153, 16189514]

Intercellular roles and location: extracellular, intracellular, ligand, secreted